MIR3686 (Homo sapiens): relations recorded in Comparative Toxicogenomics Database

MIR3686 is affected by paraquat [PMID 25314302]; sodium arsenite [PMID 28972549].